SH3BP1 (SH3-domain binding protein 1)
Signalling relations curated in SPIKE. Organism: Homo sapiens.

Interacts with: RHOA (IP) [PMID 16189514]; HCK (Y2H) [PMID 17145710]; SRC (IP) [PMID 16189514]; RAC1 (IP) [PMID 16189514]; CRK (IP) [PMID 16713569]